Csf3 (MGI:MGI:1339751)
Organism: Mus musculus
Type: Gene Ontology causal activity model

Annotated activities:
- Csf3 has granulocyte colony-stimulating factor receptor binding; input Csf3 [PMID 2158861]
- Csf3 acts causally upstream of or within positive regulation of myeloid cell differentiation [PMID 24216483]